iECNA114_1301: Other Amino Acid Metabolism
Organism: Escherichia coli NA114
1 reaction and 1 gene.
The model file names no subsystems; reactions are grouped by the subsystem or pathway that their identifiers have in BiGG, VMH, KEGG or MetaCyc, so a group may be only a fragment of its pathway.

1. Choline dehydrogenase (CHOLD), EC 1.1.1.1
   Choline + NAD+ -> Betaine aldehyde + H+ + NADH  (cytosol)
   Genes: betA
   Rhea 33054, 33052; KEGG R08557; MetaNetX MNXR96697